Organism: Saccharolobus islandicus (strain M.16.27) (Sulfolobus islandicus)

Sub-pathway: sn-glycerol 3-phosphate from glycerol
Step 1 of 1: Glycerol kinase, gene glpK (M1627_0518), UniProt C3N2M3, EC 2.7.1.30
  glycerol + ATP = sn-glycerol 3-phosphate + ADP + H(+) [RHEA:21644]
  Evidence for the pathway: by sequence model

Pathway: glycerol degradation via glycerol kinase pathway (polyol metabolism) in Saccharolobus islandicus (strain M.16.27) (Sulfolobus islandicus).
